Organism: Pseudomonas syringae pv. tomato (strain ATCC BAA-871 / DC3000)

Sub-pathway: lipid IV(A) from (3R)-3-hydroxytetradecanoyl-[acyl-carrier-protein] and UDP-N-acetyl-alpha-D-glucosamine
Step 1 of 6: Acyl-[acyl-carrier-protein]--UDP-N-acetylglucosamine O-acyltransferase, gene lpxA (PSPTO_1546), UniProt Q886N1, EC 2.3.1.129
  a (3R)-hydroxyacyl-[ACP] + UDP-N-acetyl-alpha-D-glucosamine = a UDP-3-O-[(3R)-3-hydroxyacyl]-N-acetyl-alpha-D-glucosamine + holo-[ACP] [RHEA:67812]
  Location: Cytoplasm
  Function: Involved in the biosynthesis of lipid A, a phosphorylated glycolipid that anchors the lipopolysaccharide to the outer membrane of the cell.
  Evidence for the pathway: by sequence model
Step 2 of 6: UDP-3-O-acyl-N-acetylglucosamine deacetylase, gene lpxC (PSPTO_4402), UniProt Q87WZ1, EC 3.5.1.108
  a UDP-3-O-[(3R)-3-hydroxyacyl]-N-acetyl-alpha-D-glucosamine + H2O = a UDP-3-O-[(3R)-3-hydroxyacyl]-alpha-D-glucosamine + acetate [RHEA:67816]
  Cofactors: Zn(2+)
  Evidence for the pathway: by sequence model
Step 4 of 6: UDP-2,3-diacylglucosamine hydrolase, gene lpxH (PSPTO_3745), UniProt Q87YP9, EC 3.6.1.54
  UDP-2-N,3-O-bis[(3R)-3-hydroxytetradecanoyl]-alpha-D-glucosamine + H2O = 2-N,3-O-bis[(3R)-3-hydroxytetradecanoyl]-alpha-D-glucosaminyl 1-phosphate + UMP + 2 H(+) [RHEA:25213]
  Cofactors: Mn(2+)
  Location: Cell inner membrane; Peripheral membrane protein; Cytoplasmic side
  Evidence for the pathway: by sequence model
Step 6 of 6: Tetraacyldisaccharide 4'-kinase, gene lpxK (PSPTO_3845), UniProt Q87YF5, EC 2.7.1.130
  a lipid A disaccharide + ATP = a lipid IVA + ADP + H(+) [RHEA:67840]
  Function: Transfers the gamma-phosphate of ATP to the 4'-position of a tetraacyldisaccharide 1-phosphate intermediate (termed DS-1-P) to form tetraacyldisaccharide 1,4'-bis-phosphate (lipid IVA).
  Evidence for the pathway: by sequence model

Pathway: lipid IV(A) biosynthesis (glycolipid biosynthesis) in Pseudomonas syringae pv. tomato (strain ATCC BAA-871 / DC3000).
